hsa-miR-4793-5p
Mus musculus, miRTarBase

Content: experimentally tested microRNA to target interactions; genes are those of the organism named

Weak evidence from HITS-CLIP聽, PMID 24038734 (1):
Tecpr2
